EC 4.2.1.1: carbonic anhydrase (BRENDA) (part 12 of 30)
Reaction: H2CO3 = CO2 + H2O

Coban, T.A.; Beydemir, S.; Guelcin, I.; Ekinci, D. The effect of ethanol on erythrocyte carbonic anhydrase isoenzymes activity: an in vitro and in vivo study (2008), J. Enzyme Inhib. Med. Chem., 23, 266-270.
Organisms: Homo sapiens, Rattus norvegicus
Substrates and products: CO2 + H2O <=> H2CO3 [Homo sapiens, Rattus norvegicus]
Inhibitors (-): ethanol [Homo sapiens]; ethanol (carbonic anhydrase activity is significantly inhibited by 2ml/kg ethanol for up to 3 h following intraperitoneally administration) [Rattus norvegicus]
IC50: 1830 mM for ethanol (isozyme carbonic anhydrase-II) [Homo sapiens]; 2090 mM for ethanol (isozyme carbonic anhydrase-I) [Homo sapiens]
Source tissue: erythrocyte [Homo sapiens, Rattus norvegicus]
Purification: Sepharose 4B-L-tyrosine-sulfanilamide affinity chromatography [Homo sapiens]
Names used: CA-I (isozyme) [Homo sapiens]; CA-II (isozyme) [Homo sapiens]; carbonic anhydrase [Rattus norvegicus]; carbonic anhydrase-I (isozyme) [Homo sapiens]; carbonic anhydrase-II (isozyme) [Homo sapiens]

Buelbuel, M.; Kasimogullari, R.; Kuefrevioglu, O.I. Amide derivatives with pyrazole carboxylic acids of 5-amino-1,3,4-thiadiazole 2-sulfonamide as new carbonic anhydrase inhibitors: synthesis and investigation of inhibitory effects (2008), J. Enzyme Inhib. Med. Chem., 23, 895-900.
Organisms: Homo sapiens
Inhibitors (-): 5-amino-1,3,4-thiadiazole-2-sulfonamide; acetazolamide
Source tissue: erythrocyte
Names used: CA-I (isozyme); CA-II (isozyme); carbonic anhydrase

Nishimori, I.; Minakuchi, T.; Onishi, S.; Vullo, D.; Cecchi, A.; Scozzafava, A.; Supuran, C.T. Carbonic anhydrase inhibitors. Cloning, characterization and inhibition studies of the cytosolic isozyme III with anions (2009), J. Enzyme Inhib. Med. Chem., 24, 70-76.
Organisms: Homo sapiens
Protein: CA3 (P07451)
Substrates and products: CO2 + H2O <=> H2CO3
Inhibitors (-): azide (best inhibitor); bicarbonate; bromide; Carbonate (best inhibitor); chloride; cyanide (best inhibitor); fluoride (weak inhibitor); hydrogen sulfide (best inhibitor); hydrosulfide; nitrate; nitrite; phenylarsonic acid (weak inhibitor); phenylboronic acid (weak inhibitor); sulfamic acid; sulfamide; sulfate; thiocyanate (best inhibitor)
Ki: 0.01 mM for Carbonate (isozyme CA III); 0.74 mM for bicarbonate (isozyme CA III); 12 mM for bicarbonate (isozyme CA II); 85 mM for bicarbonate (isozyme CA I)
kcat: 13000 s-1 for CO2 (at 20°C and pH 7.5)
Localisation: cytosol
Names used: CA I (isozyme); CA II (isozyme); CA III (isozyme); carbonic anhydrase isozyme III

Wilkinson, B.L.; Innocenti, A.; Vullo, D.; Supuran, C.T.; Poulsen, S.A. Inhibition of carbonic anhydrases with glycosyltriazole benzene sulfonamides (2008), J. Med. Chem., 51, 1945-1953.
Organisms: Homo sapiens
Substrates and products: CO2 + H2O <=> H2CO3
Inhibitors (-): 4-ethynylbenzenesulfonamide; 4-[4-(aminosulfonyl)phenyl]-1-(2',3',4',6'-tetra-O-acetyl-alpha-D-mannopyranosyl)-1H-1,2,3-triazole; 4-[4-(aminosulfonyl)phenyl]-1-(2',3',4',6'-tetra-O-acetyl-beta-D-galactopyranosyl)-1H-1,2,3-triazole; 4-[4-(aminosulfonyl)phenyl]-1-(2',3',4',6'-tetra-O-acetyl-beta-D-glucopyranosyl)-1H-1,2,3-triazole; 4-[4-(aminosulfonyl)phenyl]-1-(2',3',4'-tri-O-acetyl-alpha-D-arabinopyranosyl)-1H-1,2,3-triazole; 4-[4-(aminosulfonyl)phenyl]-1-(2',3',4'-tri-O-acetyl-beta-D-glucuronic acid methyl ester)-1H-1,2,3-triazole; 4-[4-(aminosulfonyl)phenyl]-1-(2',3',5'-tri-O-benzoyl-beta-D-ribofuranosyl)-1H-1,2,3-triazole; 4-[4-(aminosulfonyl)phenyl]-1-(2'-acetamido-2'-deoxy'-3',4',6'-tri-O-acetyl-beta-D-glucopyranosyl)-1H-1,2,3-triazole; 4-[4-(aminosulfonyl)phenyl]-1-(2'-acetamido-2'-deoxy-beta-D-glucopyranosyl)-1H-1,2,3-triazole; 4-[4-(aminosulfonyl)phenyl]-1-(alpha-D-arabinopyranosyl)-1H-1,2,3-triazole; 4-[4-(aminosulfonyl)phenyl]-1-(alpha-D-mannopyranosyl)-1H-1,2,3-triazole; 4-[4-(aminosulfonyl)phenyl]-1-(beta-D-galactopyranosyl)-1H-1,2,3-triazole; 4-[4-(aminosulfonyl)phenyl]-1-(beta-D-glucopyranosyl)-1H-1,2,3-triazole; 4-[4-(aminosulfonyl)phenyl]-1-(beta-D-glucuronic acid methyl ester)-1H-1,2,3-triazole; 4-[4-(aminosulfonyl)phenyl]-1-(beta-D-maltopyranosyl)-1H-1,2,3-triazole; 4-[4-(aminosulfonyl)phenyl]-1-(beta-D-ribofuranosyl)-1H-1,2,3-triazole; 4-[4-(aminosulfonyl)phenyl]-1-(hepta-O-acetyl-beta-D-maltopyranosyl)-1H-1,2,3-triazole; acetazolamide (systemic carbonic anhydrase inhibitor); brinzolamide (potent inhibitor of isozymes CA II); dichlorophenamide (systemic carbonic anhydrase inhibitor); dorzolamide (potent inhibitor of isozymes CA II); ethoxazolamide (systemic carbonic anhydrase inhibitor); indisulam (potent inhibitor of CA IX); methazolamide (systemic carbonic anhydrase inhibitor); NaClO4 is not inhibitory; topiramate (powerful inhibitor of CA II)
Ki: 0.0000016 mM for 4-[4-(aminosulfonyl)phenyl]-1-(2',3',4',6'-tetra-O-acetyl-alpha-D-mannopyranosyl)-1H-1,2,3-triazole (isozyme CA I, in 10 mM HEPES (pH 7.5), 0.1 M NaClO4, at 20°C); 0.0000021 mM for 4-[4-(aminosulfonyl)phenyl]-1-(2',3',4',6'-tetra-O-acetyl-alpha-D-mannopyranosyl)-1H-1,2,3-triazole (isozyme CA II, in 10 mM HEPES (pH 7.5), 0.1 M NaClO4, at 20°C); 0.0000023 mM for 4-[4-(aminosulfonyl)phenyl]-1-(alpha-D-arabinopyranosyl)-1H-1,2,3-triazole (isozyme CA II, in 10 mM HEPES (pH 7.5), 0.1 M NaClO4, at 20°C); 0.0000025 mM for 4-[4-(aminosulfonyl)phenyl]-1-(alpha-D-arabinopyranosyl)-1H-1,2,3-triazole (isozyme CA I, in 10 mM HEPES (pH 7.5), 0.1 M NaClO4, at 20°C); 0.0000028 mM for 4-[4-(aminosulfonyl)phenyl]-1-(alpha-D-mannopyranosyl)-1H-1,2,3-triazole (isozyme CA I, in 10 mM HEPES (pH 7.5), 0.1 M NaClO4, at 20°C); 0.000003 mM for brinzolamide (isozyme CA II, in 10 mM HEPES (pH 7.5), 0.1 M NaClO4, at 20°C); 0.000005 mM for 4-[4-(aminosulfonyl)phenyl]-1-(2',3',4',6'-tetra-O-acetyl-alpha-D-mannopyranosyl)-1H-1,2,3-triazole (isozyme CA IX, in 10 mM HEPES (pH 7.5), 0.1 M NaClO4, at 20°C); 0.0000051 mM for 4-ethynylbenzenesulfonamide; 0.0000054 mM for 4-[4-(aminosulfonyl)phenyl]-1-(alpha-D-mannopyranosyl)-1H-1,2,3-triazole (isozyme CA IX, in 10 mM HEPES (pH 7.5), 0.1 M NaClO4, at 20°C); 0.0000075 mM for 4-[4-(aminosulfonyl)phenyl]-1-(beta-D-ribofuranosyl)-1H-1,2,3-triazole (isozyme CA II, in 10 mM HEPES (pH 7.5), 0.1 M NaClO4, at 20°C); 0.0000076 mM for 4-[4-(aminosulfonyl)phenyl]-1-(alpha-D-mannopyranosyl)-1H-1,2,3-triazole (isozyme CA II, in 10 mM HEPES (pH 7.5), 0.1 M NaClO4, at 20°C); 0.000008 mM for ethoxazolamide (isozyme CA II, in 10 mM HEPES (pH 7.5), 0.1 M NaClO4, at 20°C); 0.0000081 mM for 4-ethynylbenzenesulfonamide; 0.0000082 mM for 4-[4-(aminosulfonyl)phenyl]-1-(2',3',4'-tri-O-acetyl-alpha-D-arabinopyranosyl)-1H-1,2,3-triazole (isozyme CA II, in 10 mM HEPES (pH 7.5), 0.1 M NaClO4, at 20°C); 0.0000084 mM for 4-[4-(aminosulfonyl)phenyl]-1-(beta-D-glucuronic acid methyl ester)-1H-1,2,3-triazole (isozyme CA IX, in 10 mM HEPES (pH 7.5), 0.1 M NaClO4, at 20°C); 0.0000087 mM for 4-[4-(aminosulfonyl)phenyl]-1-(2',3',4',6'-tetra-O-acetyl-beta-D-galactopyranosyl)-1H-1,2,3-triazole (isozyme CA II, in 10 mM HEPES (pH 7.5), 0.1 M NaClO4, at 20°C); 0.0000089 mM for 4-[4-(aminosulfonyl)phenyl]-1-(beta-D-glucopyranosyl)-1H-1,2,3-triazole (isozyme CA IX, in 10 mM HEPES (pH 7.5), 0.1 M NaClO4, at 20°C); 0.000009 mM for dorzolamide (isozyme CA II, in 10 mM HEPES (pH 7.5), 0.1 M NaClO4, at 20°C); 0.0000091 mM for 4-[4-(aminosulfonyl)phenyl]-1-(2',3',4',6'-tetra-O-acetyl-beta-D-glucopyranosyl)-1H-1,2,3-triazole (isozyme CA II, in 10 mM HEPES (pH 7.5), 0.1 M NaClO4, at 20°C); 0.0000093 mM for 4-[4-(aminosulfonyl)phenyl]-1-(beta-D-galactopyranosyl)-1H-1,2,3-triazole (isozyme CA I, in 10 mM HEPES (pH 7.5), 0.1 M NaClO4, at 20°C); 0.0000094 mM for 4-[4-(aminosulfonyl)phenyl]-1-(beta-D-glucopyranosyl)-1H-1,2,3-triazole (isozyme CA I, in 10 mM HEPES (pH 7.5), 0.1 M NaClO4, at 20°C); 0.0000099 mM for 4-[4-(aminosulfonyl)phenyl]-1-(2',3',4'-tri-O-acetyl-beta-D-glucuronic acid methyl ester)-1H-1,2,3-triazole (isozyme CA IX, in 10 mM HEPES (pH 7.5), 0.1 M NaClO4, at 20°C); 0.0000105 mM for 4-[4-(aminosulfonyl)phenyl]-1-(2',3',4'-tri-O-acetyl-alpha-D-arabinopyranosyl)-1H-1,2,3-triazole (isozyme CA I, in 10 mM HEPES (pH 7.5), 0.1 M NaClO4, at 20°C); 0.000012 mM for acetazolamide (isozyme CA II, in 10 mM HEPES (pH 7.5), 0.1 M NaClO4, at 20°C); 0.000013 mM for 4-[4-(aminosulfonyl)phenyl]-1-(beta-D-glucuronic acid methyl ester)-1H-1,2,3-triazole (isozyme CA II, in 10 mM HEPES (pH 7.5), 0.1 M NaClO4, at 20°C); 0.000014 mM for methazolamide (isozyme CA II, in 10 mM HEPES (pH 7.5), 0.1 M NaClO4, at 20°C); 0.000025 mM for ethoxazolamide (isozyme CA I, in 10 mM HEPES (pH 7.5), 0.1 M NaClO4, at 20°C); 0.000025 mM for acetazolamide (isozyme CA IX, in 10 mM HEPES (pH 7.5), 0.1 M NaClO4, at 20°C); 0.000027 mM for methazolamide (isozyme CA IX, in 10 mM HEPES (pH 7.5), 0.1 M NaClO4, at 20°C)
Ki: 0.000028 mM for 4-[4-(aminosulfonyl)phenyl]-1-(alpha-D-arabinopyranosyl)-1H-1,2,3-triazole (isozyme CA IX, in 10 mM HEPES (pH 7.5), 0.1 M NaClO4, at 20°C); 0.000034 mM for ethoxazolamide (isozyme CA IX, in 10 mM HEPES (pH 7.5), 0.1 M NaClO4, at 20°C); 0.000038 mM for dichlorophenamide (isozyme CA II, in 10 mM HEPES (pH 7.5), 0.1 M NaClO4, at 20°C); 0.000047 mM for brinzolamide (isozyme CA IX, in 10 mM HEPES (pH 7.5), 0.1 M NaClO4, at 20°C); 0.000048 mM for 4-[4-(aminosulfonyl)phenyl]-1-(2',3',4'-tri-O-acetyl-beta-D-glucuronic acid methyl ester)-1H-1,2,3-triazole (isozyme CA I, in 10 mM HEPES (pH 7.5), 0.1 M NaClO4, at 20°C); 0.00005 mM for methazolamide (isozyme CA I, in 10 mM HEPES (pH 7.5), 0.1 M NaClO4, at 20°C); 0.00005 mM for dichlorophenamide (isozyme CA IX, in 10 mM HEPES (pH 7.5), 0.1 M NaClO4, at 20°C); 0.000052 mM for dorzolamide (isozyme CA IX, in 10 mM HEPES (pH 7.5), 0.1 M NaClO4, at 20°C); 0.000085 mM for 4-[4-(aminosulfonyl)phenyl]-1-(2'-acetamido-2'-deoxy-beta-D-glucopyranosyl)-1H-1,2,3-triazole (isozyme CA IX, in 10 mM HEPES (pH 7.5), 0.1 M NaClO4, at 20°C); 0.000088 mM for 4-[4-(aminosulfonyl)phenyl]-1-(beta-D-galactopyranosyl)-1H-1,2,3-triazole (isozyme CA II, in 10 mM HEPES (pH 7.5), 0.1 M NaClO4, at 20°C); 0.0001 mM for 4-[4-(aminosulfonyl)phenyl]-1-(2',3',5'-tri-O-benzoyl-beta-D-ribofuranosyl)-1H-1,2,3-triazole (isozyme CA IX, in 10 mM HEPES (pH 7.5), 0.1 M NaClO4, at 20°C); 0.000101 mM for 4-[4-(aminosulfonyl)phenyl]-1-(2'-acetamido-2'-deoxy'-3',4',6'-tri-O-acetyl-beta-D-glucopyranosyl)-1H-1,2,3-triazole (isozyme CA IX, in 10 mM HEPES (pH 7.5), 0.1 M NaClO4, at 20°C); 0.00011 mM for 4-[4-(aminosulfonyl)phenyl]-1-(2',3',4',6'-tetra-O-acetyl-beta-D-galactopyranosyl)-1H-1,2,3-triazole (isozyme CA IX, in 10 mM HEPES (pH 7.5), 0.1 M NaClO4, at 20°C); 0.00012 mM for 4-[4-(aminosulfonyl)phenyl]-1-(2',3',4',6'-tetra-O-acetyl-beta-D-glucopyranosyl)-1H-1,2,3-triazole (isozyme CA IX, in 10 mM HEPES (pH 7.5), 0.1 M NaClO4, at 20°C); 0.00012 mM for 4-[4-(aminosulfonyl)phenyl]-1-(hepta-O-acetyl-beta-D-maltopyranosyl)-1H-1,2,3-triazole (isozyme CA IX, in 10 mM HEPES (pH 7.5), 0.1 M NaClO4, at 20°C); 0.00012 mM for 4-[4-(aminosulfonyl)phenyl]-1-(beta-D-galactopyranosyl)-1H-1,2,3-triazole (isozyme CA IX, in 10 mM HEPES (pH 7.5), 0.1 M NaClO4, at 20°C); 0.000121 mM for 4-[4-(aminosulfonyl)phenyl]-1-(beta-D-ribofuranosyl)-1H-1,2,3-triazole (isozyme CA IX, in 10 mM HEPES (pH 7.5), 0.1 M NaClO4, at 20°C); 0.00013 mM for 4-[4-(aminosulfonyl)phenyl]-1-(2',3',4'-tri-O-acetyl-beta-D-glucuronic acid methyl ester)-1H-1,2,3-triazole (isozyme CA II, in 10 mM HEPES (pH 7.5), 0.1 M NaClO4, at 20°C); 0.00013 mM for 4-[4-(aminosulfonyl)phenyl]-1-(beta-D-maltopyranosyl)-1H-1,2,3-triazole (isozyme CA IX, in 10 mM HEPES (pH 7.5), 0.1 M NaClO4, at 20°C); 0.000134 mM for 4-[4-(aminosulfonyl)phenyl]-1-(2',3',4'-tri-O-acetyl-alpha-D-arabinopyranosyl)-1H-1,2,3-triazole (isozyme CA IX, in 10 mM HEPES (pH 7.5), 0.1 M NaClO4, at 20°C); 0.000235 mM for 4-[4-(aminosulfonyl)phenyl]-1-(hepta-O-acetyl-beta-D-maltopyranosyl)-1H-1,2,3-triazole (isozyme CA II, in 10 mM HEPES (pH 7.5), 0.1 M NaClO4, at 20°C); 0.00025 mM for acetazolamide (isozyme CA I, in 10 mM HEPES (pH 7.5), 0.1 M NaClO4, at 20°C); 0.00038 mM for 4-[4-(aminosulfonyl)phenyl]-1-(beta-D-glucopyranosyl)-1H-1,2,3-triazole (isozyme CA II, in 10 mM HEPES (pH 7.5), 0.1 M NaClO4, at 20°C); 0.000427 mM for 4-[4-(aminosulfonyl)phenyl]-1-(2',3',5'-tri-O-benzoyl-beta-D-ribofuranosyl)-1H-1,2,3-triazole (isozyme CA II, in 10 mM HEPES (pH 7.5), 0.1 M NaClO4, at 20°C); 0.000432 mM for 4-[4-(aminosulfonyl)phenyl]-1-(beta-D-maltopyranosyl)-1H-1,2,3-triazole (isozyme CA II, in 10 mM HEPES (pH 7.5), 0.1 M NaClO4, at 20°C); 0.00044 mM for 4-[4-(aminosulfonyl)phenyl]-1-(2'-acetamido-2'-deoxy'-3',4',6'-tri-O-acetyl-beta-D-glucopyranosyl)-1H-1,2,3-triazole (isozyme CA II, in 10 mM HEPES (pH 7.5), 0.1 M NaClO4, at 20°C); 0.00045 mM for brinzolamide (isozyme CA I, in 10 mM HEPES (pH 7.5), 0.1 M NaClO4, at 20°C)
Ki: 0.00046 mM for 1-[2-(acetylamino)-2-deoxy-beta-D-glucopyranosyl]-4-(4-sulfamoylphenyl)-1H-1,2,3-triazole (isozyme CA II, in 10 mM HEPES (pH 7.5), 0.1 M NaClO4, at 20°C); 0.0005 mM for dorzolamide (isozyme CA I, in 10 mM HEPES (pH 7.5), 0.1 M NaClO4, at 20°C); 0.00056 mM for 4-[4-(aminosulfonyl)phenyl]-1-(beta-D-glucuronic acid methyl ester)-1H-1,2,3-triazole (isozyme CA I, in 10 mM HEPES (pH 7.5), 0.1 M NaClO4, at 20°C); 0.00108 mM for 4-ethynylbenzenesulfonamide; 0.0012 mM for dichlorophenamide (isozyme CA I, in 10 mM HEPES (pH 7.5), 0.1 M NaClO4, at 20°C); 0.0025 mM for 4-[4-(aminosulfonyl)phenyl]-1-(hepta-O-acetyl-beta-D-maltopyranosyl)-1H-1,2,3-triazole (isozyme CA I, in 10 mM HEPES (pH 7.5), 0.1 M NaClO4, at 20°C); 0.0043 mM for 4-[4-(aminosulfonyl)phenyl]-1-(2',3',4',6'-tetra-O-acetyl-beta-D-galactopyranosyl)-1H-1,2,3-triazole (isozyme CA I, in 10 mM HEPES (pH 7.5), 0.1 M NaClO4, at 20°C); 0.0043 mM for 4-[4-(aminosulfonyl)phenyl]-1-(beta-D-ribofuranosyl)-1H-1,2,3-triazole (isozyme CA I, in 10 mM HEPES (pH 7.5), 0.1 M NaClO4, at 20°C); 0.0044 mM for 4-[4-(aminosulfonyl)phenyl]-1-(2',3',4',6'-tetra-O-acetyl-beta-D-glucopyranosyl)-1H-1,2,3-triazole (isozyme CA I, in 10 mM HEPES (pH 7.5), 0.1 M NaClO4, at 20°C); 0.0044 mM for 1-[2-(acetylamino)-2-deoxy-beta-D-glucopyranosyl]-4-(4-sulfamoylphenyl)-1H-1,2,3-triazole (isozyme CA I, in 10 mM HEPES (pH 7.5), 0.1 M NaClO4, at 20°C); 0.005 mM for 4-[4-(aminosulfonyl)phenyl]-1-(2'-acetamido-2'-deoxy'-3',4',6'-tri-O-acetyl-beta-D-glucopyranosyl)-1H-1,2,3-triazole (isozyme CA I, in 10 mM HEPES (pH 7.5), 0.1 M NaClO4, at 20°C); 0.005 mM for 4-[4-(aminosulfonyl)phenyl]-1-(beta-D-maltopyranosyl)-1H-1,2,3-triazole (isozyme CA I, in 10 mM HEPES (pH 7.5), 0.1 M NaClO4, at 20°C); 0.0053 mM for 4-[4-(aminosulfonyl)phenyl]-1-(2',3',5'-tri-O-benzoyl-beta-D-ribofuranosyl)-1H-1,2,3-triazole (isozyme CA I, in 10 mM HEPES (pH 7.5), 0.1 M NaClO4, at 20°C)
Names used: CA I (isozyme); CA II (isozyme); CA IX (isozyme); carbonic anhydrase

Temperini, C.; Cecchi, A.; Scozzafava, A.; Supuran, C.T. Carbonic anhydrase inhibitors. Comparison of chlorthalidone and indapamide X-ray crystal structures in adducts with isozyme II: when three water molecules and the keto-enol tautomerism make the difference (2009), J. Med. Chem., 52, 322-328.
Organisms: Homo sapiens
Protein: CA2 (P00918)
Substrates and products: CO2 + H2O <=> H2CO3
Inhibitors (-): 2-(hydrazinocarbonyl)-3-phenyl-1H-indole-5-sulfonamide (efficient inhibitor of only isozymes CA I and II); acetazolamide (promiscuous inhibitor of all isozymes except CA III); Chlorthalidone (chlorthalidone is a medium potency CA I, II, and IV inhibitor, a very effective inhibitor of CA VB, CA VII, CA IX, CA XII, and CA XIII and an ineffective inhibitor of isozymes CA III, VA, VI, and XIV); ethoxzolamide (promiscuous inhibitor of all isozymes except CA III); indapamide (indapamide is a quite ineffective inhibitor of isozymes CA I, II, III, VA, VI, and XIV, a medium potency CA IV and CA VB inhibitor, and a very effective inhibitor of isozymes CA VII, IX, XII, and XIII); methazolamide (promiscuous inhibitor of all isozymes except CA III)
Ki: 0.00000023 mM for indapamide (isozyme CA VII, in 10 mM HEPES (pH 7.5) and 0.1 M Na2SO4); 0.0000008 mM for ethoxzolamide (isozyme CA VII, in 10 mM HEPES (pH 7.5) and 0.1 M Na2SO4); 0.0000021 mM for methazolamide (isozyme CA VII, in 10 mM HEPES (pH 7.5) and 0.1 M Na2SO4); 0.0000025 mM for acetazolamide (isozyme CA VII, in 10 mM HEPES (pH 7.5) and 0.1 M Na2SO4); 0.0000028 mM for Chlorthalidone (isozyme CA VII, in 10 mM HEPES (pH 7.5) and 0.1 M Na2SO4); 0.0000034 mM for methazolamide (isozyme CA XII, in 10 mM HEPES (pH 7.5) and 0.1 M Na2SO4); 0.0000045 mM for Chlorthalidone (isozyme CA XII, in 10 mM HEPES (pH 7.5) and 0.1 M Na2SO4); 0.0000057 mM for acetazolamide (isozyme CA XII, in 10 mM HEPES (pH 7.5) and 0.1 M Na2SO4); 0.0000072 mM for 2-(hydrazinocarbonyl)-3-phenyl-1H-indole-5-sulfonamide (isozyme CA II, in 10 mM HEPES (pH 7.5) and 0.1 M Na2SO4); 0.0000075 mM for 2-(hydrazinocarbonyl)-3-phenyl-1H-indole-5-sulfonamide (isozyme CA I, in 10 mM HEPES (pH 7.5) and 0.1 M Na2SO4); 0.000008 mM for ethoxzolamide (isozyme CA II, in 10 mM HEPES (pH 7.5) and 0.1 M Na2SO4); 0.000009 mM for Chlorthalidone (isozyme CA VB, in 10 mM HEPES (pH 7.5) and 0.1 M Na2SO4); 0.00001 mM for methazolamide (isozyme CA VI, in 10 mM HEPES (pH 7.5) and 0.1 M Na2SO4); 0.00001 mM for indapamide (isozyme CA XII, in 10 mM HEPES (pH 7.5) and 0.1 M Na2SO4); 0.000011 mM for acetazolamide (isozyme CA VI, in 10 mM HEPES (pH 7.5) and 0.1 M Na2SO4); 0.000012 mM for acetazolamide (isozyme CA II, in 10 mM HEPES (pH 7.5) and 0.1 M Na2SO4); 0.000014 mM for methazolamide (isozyme CA II, in 10 mM HEPES (pH 7.5) and 0.1 M Na2SO4); 0.000019 mM for ethoxzolamide (isozyme CA VB, in 10 mM HEPES (pH 7.5) and 0.1 M Na2SO4); 0.000022 mM for ethoxzolamide (isozyme CA XII, in 10 mM HEPES (pH 7.5) and 0.1 M Na2SO4); 0.000023 mM for Chlorthalidone (isozyme CA IX, in 10 mM HEPES (pH 7.5) and 0.1 M Na2SO4); 0.000025 mM for ethoxzolamide (isozyme CA I, in 10 mM HEPES (pH 7.5) and 0.1 M Na2SO4); 0.000025 mM for acetazolamide (isozyme CA IX, in 10 mM HEPES (pH 7.5) and 0.1 M Na2SO4); 0.000025 mM for ethoxzolamide (isozyme CA VA, in 10 mM HEPES (pH 7.5) and 0.1 M Na2SO4); 0.000025 mM for ethoxzolamide (isozyme CA XIV, in 10 mM HEPES (pH 7.5) and 0.1 M Na2SO4); 0.000027 mM for methazolamide (isozyme CA IX, in 10 mM HEPES (pH 7.5) and 0.1 M Na2SO4); 0.000034 mM for ethoxzolamide (isozyme CA IX, in 10 mM HEPES (pH 7.5) and 0.1 M Na2SO4); 0.000036 mM for indapamide (isozyme CA IX, in 10 mM HEPES (pH 7.5) and 0.1 M Na2SO4); 0.000041 mM for acetazolamide (isozyme CA XIV, in 10 mM HEPES (pH 7.5) and 0.1 M Na2SO4); 0.000043 mM for ethoxzolamide (isozyme CA VI, in 10 mM HEPES (pH 7.5) and 0.1 M Na2SO4); 0.000043 mM for methazolamide (isozyme CA XIV, in 10 mM HEPES (pH 7.5) and 0.1 M Na2SO4); 0.000048 mM for 2-(hydrazinocarbonyl)-3-phenyl-1H-indole-5-sulfonamide (isozyme CA XIV, in 10 mM HEPES (pH 7.5) and 0.1 M Na2SO4); 0.00005 mM for methazolamide (isozyme CA I, in 10 mM HEPES (pH 7.5) and 0.1 M Na2SO4); 0.000054 mM for acetazolamide (isozyme CA VB, in 10 mM HEPES (pH 7.5) and 0.1 M Na2SO4); 0.000062 mM for methazolamide (isozyme CA VB, in 10 mM HEPES (pH 7.5) and 0.1 M Na2SO4); 0.000063 mM for acetazolamide (isozyme CA VA, in 10 mM HEPES (pH 7.5) and 0.1 M Na2SO4); 0.000065 mM for methazolamide (isozyme CA VA, in 10 mM HEPES (pH 7.5) and 0.1 M Na2SO4); 0.000074 mM for acetazolamide (isozyme CA IV, in 10 mM HEPES (pH 7.5) and 0.1 M Na2SO4); 0.000089 mM for 2-(hydrazinocarbonyl)-3-phenyl-1H-indole-5-sulfonamide (isozyme CA VII, in 10 mM HEPES (pH 7.5) and 0.1 M Na2SO4); 0.000093 mM for ethoxzolamide (isozyme CA IV, in 10 mM HEPES (pH 7.5) and 0.1 M Na2SO4); 0.000102 mM for 2-(hydrazinocarbonyl)-3-phenyl-1H-indole-5-sulfonamide (isozyme CA IX, in 10 mM HEPES (pH 7.5) and 0.1 M Na2SO4); 0.00011 mM for 2-(hydrazinocarbonyl)-3-phenyl-1H-indole-5-sulfonamide (isozyme CA XII, in 10 mM HEPES (pH 7.5) and 0.1 M Na2SO4); 0.000138 mM for indapamide (isozyme CA I, in 10 mM HEPES (pH 7.5) and 0.1 M Na2SO4); 0.000138 mM for Chlorthalidone (isozyme CA II, in 10 mM HEPES (pH 7.5) and 0.1 M Na2SO4)
Ki: 0.000213 mM for indapamide (isozyme CA IV, in 10 mM HEPES (pH 7.5) and 0.1 M Na2SO4); 0.00025 mM for acetazolamide (isozyme CA I, in 10 mM HEPES (pH 7.5) and 0.1 M Na2SO4); 0.000274 mM for indapamide (isozyme CA VB, in 10 mM HEPES (pH 7.5) and 0.1 M Na2SO4); 0.000348 mM for Chlorthalidone (isozyme CA I, in 10 mM HEPES (pH 7.5) and 0.1 M Na2SO4); 0.00089 mM for indapamide (isozyme CA VA, in 10 mM HEPES (pH 7.5) and 0.1 M Na2SO4); 0.000917 mM for Chlorthalidone (isozyme CA VA, in 10 mM HEPES (pH 7.5) and 0.1 M Na2SO4); 0.0011 mM for 2-(hydrazinocarbonyl)-3-phenyl-1H-indole-5-sulfonamide (isozyme CA VA, in 10 mM HEPES (pH 7.5) and 0.1 M Na2SO4); 0.0011 mM for 2-(hydrazinocarbonyl)-3-phenyl-1H-indole-5-sulfonamide (isozyme CA VB, in 10 mM HEPES (pH 7.5) and 0.1 M Na2SO4); 0.001357 mM for Chlorthalidone (isozyme CA VI, in 10 mM HEPES (pH 7.5) and 0.1 M Na2SO4); 0.001606 mM for indapamide (isozyme CA VI, in 10 mM HEPES (pH 7.5) and 0.1 M Na2SO4); 0.00252 mM for indapamide (isozyme CA II, in 10 mM HEPES (pH 7.5) and 0.1 M Na2SO4); 0.00265 mM for 2-(hydrazinocarbonyl)-3-phenyl-1H-indole-5-sulfonamide (isozyme CA VI, in 10 mM HEPES (pH 7.5) and 0.1 M Na2SO4); 0.00413 mM for Chlorthalidone (isozyme CA XIV, in 10 mM HEPES (pH 7.5) and 0.1 M Na2SO4); 0.00495 mM for indapamide (isozyme CA XIV, in 10 mM HEPES (pH 7.5) and 0.1 M Na2SO4); 0.0062 mM for methazolamide (isozyme CA IV, in 10 mM HEPES (pH 7.5) and 0.1 M Na2SO4); 0.009 mM for 2-(hydrazinocarbonyl)-3-phenyl-1H-indole-5-sulfonamide (isozyme CA IV, in 10 mM HEPES (pH 7.5) and 0.1 M Na2SO4); 0.011 mM for ethoxzolamide (isozyme CA III, in 10 mM HEPES (pH 7.5) and 0.1 M Na2SO4); 0.196 mM for Chlorthalidone (isozyme CA IV, in 10 mM HEPES (pH 7.5) and 0.1 M Na2SO4); 0.2 mM for acetazolamide (isozyme CA III, in 10 mM HEPES (pH 7.5) and 0.1 M Na2SO4); 0.23 mM for indapamide (isozyme CA III, in 10 mM HEPES (pH 7.5) and 0.1 M Na2SO4); 0.7 mM for methazolamide (isozyme CA III, in 10 mM HEPES (pH 7.5) and 0.1 M Na2SO4); 1.11 mM for Chlorthalidone (isozyme CA III, in 10 mM HEPES (pH 7.5) and 0.1 M Na2SO4); 1.4 mM for 2-(hydrazinocarbonyl)-3-phenyl-1H-indole-5-sulfonamide (isozyme CA III, in 10 mM HEPES (pH 7.5) and 0.1 M Na2SO4)
Crystal structure: in complex with the inhibitor chlorthalidone
Names used: CA I (isozyme); CA II (isozyme); CA III (isozyme); CA IV (isozyme); CA IX (isozyme); CA VA (isozyme); CA VB (isozyme); CA VI (isozyme); CA VII (isozyme); CA XII (isozyme); CA XIV (isozyme); carbonic anhydrase

Hilvo, M.; Salzano, A.M.; Innocenti, A.; Kulomaa, M.S.; Scozzafava, A.; Scaloni, A.; Parkkila, S.; Supuran, C.T. Cloning, expression, post-Translational modifications and inhibition Studies on the latest mammalian carbonic anhydrase isoform, CA XV (2009), J. Med. Chem., 52, 646-654.
Organisms: Mus musculus
Protein: Ca15 (Q99N23)
Substrates and products: CO2 + H2O <=> H2CO3
Inhibitors (-): 2-aminobenzenesulfonamide; 2-hydrazinobenzenesulfonamide; 4-(2-aminoethyl)benzenesulfonamide; 4-(2-hydroxyethyl)benzenesulfonamide; 4-(aminomethyl)benzenesulfonamide; 4-(hydroxymethyl)benzenesulfonamide; 4-amino-3-bromobenzenesulfonamide; 4-amino-3-chlorobenzenesulfonamide; 4-amino-3-fluorobenzenesulfonamide; 4-amino-3-iodobenzenesulfonamide; 4-amino-6-(trifluoromethyl)benzene-1,3-disulfonamide; 4-amino-6-chlorobenzene-1,3-disulfonamide; 4-amino-N-(4-sulfamoylbenzyl)benzenesulfonamide; 4-amino-N-[2-(4-sulfamoylphenyl)ethyl]benzenesulfonamide; 4-Aminobenzenesulfonamide; 4-hydrazinobenzenesulfonamide; 4-methylbenzenesulfonamide; 4-sulfamoylbenzoic acid; 4-[(2-aminopyrimidin-4-yl)amino]benzenesulfonamide; 5-(2-chlorophenyl)-1,3,4-thiadiazole-2-sulfonamide; 5-amino-1,3,4-thiadiazole-2-sulfonamide; 5-imino-4-methyl-4,5-dihydro-1,3,4-thiadiazole-2-sulfonamide; 5-[[(4-aminophenyl)sulfonyl]amino]-1,3,4-thiadiazole-2-sulfonamide; 6-hydroxy-1,3-benzothiazole-2-sulfonamide; acetazolamide; benzolamide; brinzolamide (best isozyme CA XV inhibitor); celecoxib (best isozyme CA XV inhibitor); dichlorophenamide; dorzolamide (best isozyme CA XV inhibitor); ethoxzolamide (best isozyme CA XV inhibitor); indisulam; methazolamide (best isozyme CA XV inhibitor); sulpiride; sulthiame (best isozyme CA XV inhibitor); topiramate; valdecoxib; zonisamide
Ki: 0.000045 mM for celecoxib (at 20°C and pH 7.5); 0.000048 mM for 5-amino-1,3,4-thiadiazole-2-sulfonamide (at 20°C and pH 7.5); 0.000048 mM for 5-[[(4-aminophenyl)sulfonyl]amino]-1,3,4-thiadiazole-2-sulfonamide (at 20°C and pH 7.5); 0.000049 mM for 5-imino-4-methyl-4,5-dihydro-1,3,4-thiadiazole-2-sulfonamide (at 20°C and pH 7.5); 0.000049 mM for 4-amino-N-(4-sulfamoylbenzyl)benzenesulfonamide (at 20°C and pH 7.5); 0.000058 mM for ethoxzolamide (at 20°C and pH 7.5); 0.00006 mM for 5-(2-chlorophenyl)-1,3,4-thiadiazole-2-sulfonamide (at 20°C and pH 7.5); 0.000061 mM for dorzolamide (at 20°C and pH 7.5); 0.000061 mM for brinzolamide (at 20°C and pH 7.5); 0.000062 mM for 4-amino-3-chlorobenzenesulfonamide (at 20°C and pH 7.5); 0.000063 mM for 4-amino-N-[2-(4-sulfamoylphenyl)ethyl]benzenesulfonamide (at 20°C and pH 7.5); 0.000064 mM for 6-hydroxy-1,3-benzothiazole-2-sulfonamide (at 20°C and pH 7.5); 0.000065 mM for methazolamide (at 20°C and pH 7.5); 0.000065 mM for sulthiame (at 20°C and pH 7.5); 0.000066 mM for valdecoxib (at 20°C and pH 7.5); 0.000067 mM for 4-[(2-aminopyrimidin-4-yl)amino]benzenesulfonamide (at 20°C and pH 7.5); 0.00007 mM for benzolamide (at 20°C and pH 7.5); 0.000072 mM for acetazolamide (at 20°C and pH 7.5); 0.000072 mM for indisulam (at 20°C and pH 7.5); 0.000072 mM for 4-amino-3-iodobenzenesulfonamide (at 20°C and pH 7.5); 0.000073 mM for sulpiride (at 20°C and pH 7.5); 0.000078 mM for topiramate (at 20°C and pH 7.5); 0.000079 mM for 4-amino-3-fluorobenzenesulfonamide (at 20°C and pH 7.5); 0.000083 mM for 4-amino-3-bromobenzenesulfonamide (at 20°C and pH 7.5); 0.000095 mM for dichlorophenamide (at 20°C and pH 7.5); 0.000634 mM for zonisamide (at 20°C and pH 7.5); 0.000757 mM for 4-amino-6-chlorobenzene-1,3-disulfonamide (at 20°C and pH 7.5); 0.000783 mM for 4-(2-aminoethyl)benzenesulfonamide (at 20°C and pH 7.5); 0.000926 mM for 4-amino-6-(trifluoromethyl)benzene-1,3-disulfonamide (at 20°C and pH 7.5); 0.00097 mM for 4-(aminomethyl)benzenesulfonamide (at 20°C and pH 7.5); 0.00456 mM for 4-(hydroxymethyl)benzenesulfonamide (at 20°C and pH 7.5); 0.00465 mM for 4-sulfamoylbenzoic acid (at 20°C and pH 7.5); 0.00466 mM for 4-(2-hydroxyethyl)benzenesulfonamide (at 20°C and pH 7.5); 0.006895 mM for 2-hydrazinobenzenesulfonamide (at 20°C and pH 7.5); 0.00799 mM for 4-methylbenzenesulfonamide (at 20°C and pH 7.5); 0.008805 mM for 2-aminobenzenesulfonamide (at 20°C and pH 7.5); 0.00954 mM for 4-hydrazinobenzenesulfonamide (at 20°C and pH 7.5); 0.00961 mM for 4-Aminobenzenesulfonamide (at 20°C and pH 7.5)
KM: 14.2 mM for CO2 (at 20°C and pH 7.5)
kcat: 470000 s-1 for CO2 (at 20°C and pH 7.5)
Localisation: membrane
Cloning: expressed in a baculovirus-Sf9 insect cell expression system
Names used: Ca XV; carbonic anhydrase XV

Schlicker, C.; Hall, R.A.; Vullo, D.; Middelhaufe, S.; Gertz, M.; Supuran, C.T.; Muehlschlegel, F.A.; Steegborn, C. Structure and inhibition of the CO2-sensing carbonic anhydrase Can2 from the pathogenic fungus Cryptococcus neoformans (2009), J. Mol. Biol., 385, 1207-1220.
Organisms: Cryptococcus neoformans
Substrates and products: CO2 + H2O <=> H2CO3
Metals and ions: Zn2+ (contains one Zn2+ per monomer)
Inhibitors (-): 3-bromo-4-amino-benzenesulfonamide; 3-chloro-4-amino-benzenesulfonamide; 3-fluoro-4-amino-benzenesulfonamide; 3-iodo-4-amino-benzenesulfonamide; 4-(2-amino-pyrimidin-4-yl)-benzenesulfonamide; 4-(4-sulfanilyl-aminoethyl)-benzenesulfonamide; 4-(4-sulfanilyl-aminomethyl)-benzenesulfonamide; 4-(carboxyethyl)-benzenesulfonamide; 4-amino-6-chloro-benzene-1,3-disulfonamide; 4-amino-6-trifluoromethyl-benzene-1,3-disulfonamide; 4-amino-benzenesulfonamide; 4-aminoethyl-benzenesulfonamide; 4-aminomethyl-benzenesulfonamide; 4-carboxy-benzenesulfonamide; 4-hydroxyethyl-benzenesulfonamide; 4-hydroxymethyl-benzenesulfonamide; 4-methyl-5-imino-1,3,4-thiadiazoline-2-sulfonamide; 4-methyl-benzenesulfonamide; 5-amino-1,3,4-thiadiazole-2-sulfonamide; acetate; aminobenzolamide; benzolamide; brinzolamide; celecoxib; chlorazolamide; dichlorophenamide; dorzolamide; ethoxzolamide; indisulam; methazolamide; N-(5-(aminosulfonyl)-1,3,4-thiadiazol-2-yl)acetamide; saccharin; sulpiride; sulthiame; topiramate; valdecoxib; zonisamide
Ki: 0.0000105 mM for N-(5-(aminosulfonyl)-1,3,4-thiadiazol-2-yl)acetamide (at 20°C, pH 8.3); 0.000023 mM for benzolamide (at 20°C, pH 8.3); 0.000042 mM for aminobenzolamide (at 20°C, pH 8.3); 0.000063 mM for methazolamide (at 20°C, pH 8.3); 0.000087 mM for ethoxzolamide (at 20°C, pH 8.3); 0.000087 mM for brinzolamide (at 20°C, pH 8.3); 0.0003 mM for 4-amino-6-chloro-benzene-1,3-disulfonamide (at 20°C, pH 8.3); 0.000367 mM for topiramate (at 20°C, pH 8.3); 0.000379 mM for chlorazolamide (at 20°C, pH 8.3); 0.00044 mM for 4-(carboxyethyl)-benzenesulfonamide (at 20°C, pH 8.3); 0.000484 mM for 4-carboxy-benzenesulfonamide (at 20°C, pH 8.3); 0.000605 mM for 3-chloro-4-amino-benzenesulfonamide (at 20°C, pH 8.3); 0.000623 mM for 4-hydroxymethyl-benzenesulfonamide (at 20°C, pH 8.3); 0.000624 mM for 4-(4-sulfanilyl-aminoethyl)-benzenesulfonamide (at 20°C, pH 8.3); 0.000704 mM for valdecoxib (at 20°C, pH 8.3); 0.000711 mM for 3-iodo-4-amino-benzenesulfonamide (at 20°C, pH 8.3); 0.000765 mM for 4-amino-benzenesulfonamide (at 20°C, pH 8.3); 0.000791 mM for 5-amino-1,3,4-thiadiazole-2-sulfonamide (at 20°C, pH 8.3); 0.000809 mM for 3-fluoro-4-amino-benzenesulfonamide (at 20°C, pH 8.3); 0.000812 mM for sulpiride (at 20°C, pH 8.3); 0.000815 mM for 4-methyl-5-imino-1,3,4-thiadiazoline-2-sulfonamide (at 20°C, pH 8.3); 0.000878 mM for 4-hydroxyethyl-benzenesulfonamide (at 20°C, pH 8.3); 0.00089 mM for sulthiame (at 20°C, pH 8.3); 0.000963 mM for indisulam (at 20°C, pH 8.3); 0.000968 mM for 4-amino-6-trifluoromethyl-benzene-1,3-disulfonamide (at 20°C, pH 8.3); 0.000971 mM for zonisamide (at 20°C, pH 8.3); 0.000971 mM for 4-(4-sulfanilyl-aminomethyl)-benzenesulfonamide (at 20°C, pH 8.3); 0.000977 mM for 3-bromo-4-amino-benzenesulfonamide (at 20°C, pH 8.3); 0.00115 mM for 4-methyl-benzenesulfonamide (at 20°C, pH 8.3); 0.001203 mM for dichlorophenamide (at 20°C, pH 8.3); 0.001394 mM for 4-aminoethyl-benzenesulfonamide (at 20°C, pH 8.3); 0.003056 mM for celecoxib (at 20°C, pH 8.3); 0.003887 mM for 4-(2-amino-pyrimidin-4-yl)-benzenesulfonamide (at 20°C, pH 8.3); 0.008347 mM for dorzolamide (at 20°C, pH 8.3); 0.01849 mM for 4-aminomethyl-benzenesulfonamide (at 20°C, pH 8.3); 0.032 mM for saccharin (at 20°C, pH 8.3)
Subunits: dimer (x-ray crystallography)
Crystal structure: Can2 in complex with acetate, hanging drop vapour diffusion method
Names used: Can2; carbonic anhydrase

Gailly, P.; Jouret, F.; Martin, D.; Debaix, H.; Parreira, K.S.; Nishita, T.; Blanchard, A.; Antignac, C.; Willnow, T.E.; Courtoy, P.J.; Scheinman, S.J.; Christensen, E.I.; Devuyst, O. A novel renal carbonic anhydrase type III plays a role in proximal tubule dysfunction (2008), Kidney Int., 74, 52-61.
Organisms: Mus musculus
Protein: Ca3 (P16015)
Natural substrates and products: the renal carbonic anhydrase type III plays a role in proximal tubule dysfunction
Activators (+): lack of proximal tubule CIC-5 is associated with CAIII induction
Source tissue: kidney; renal proximal tubule; urine
Names used: CAIII; carbonic anhydrase type III

Malentacchi, F.; Simi, L.; Nannelli, C.; Andreani, M.; Janni, A.; Pastorekova, S.; Orlando, C. Alternative splicing variants of carbonic anhydrase IX in human non-small cell lung cancer (2009), Lung Cancer, 64, 271-276.
Organisms: Homo sapiens
Substrates and products: CO2 + H2O <=> H2CO3
Source tissue: non-small cell lung cancer cell
Names used: CAIX; carbonic anhydrase IX